entrectinib
Homo sapiens, Comparative Toxicogenomics Database, MeSH C000607349

Entrectinib results in decreased activity of:
- UGT1A7, UGT1A8, UGT2B15 (PMID 38677539)
